Amoxicillin
KEGG drug group DG00520

Class:
  Antibacterial
  DG01710  beta-Lactam antibiotic
  DG01713  Penicillin skeleton group
  DG01480  Penicillin
  DG01780  Extended spectrum penicillin

Members:
  D07452  Amoxicillin (INN)
  D00229  Amoxicillin (USP); Amoxicillin hydrate (JP18); Amoxicilline (INN)  <JP/US>
  D02925  Amoxicillin sodium (USAN)

Comment:
  ATC code: J01CA04
